Lysophosphatidic Acid LPA4 Signalling
Source: PathBank, through Pathway Commons. Organism: Homo sapiens.
The pairs below are inferred automatically from reactions and complexes. Any citations are for those, not for the pair itself.

Binary relations derived from the pathway's reactions:
- 1-acyl-sn-glycerol 3-phosphate affects LPAR4.
- Each of ADCY1, ADCY10 changes the state of PRKAR1A, PRKAR1B, PRKAR2A, PRKAR2B [PMID 1677768, 2001286, 2114169, 3104109, 6328915, 7589461 and 23 more].
- ATP is consumed under control of ADCY1, ADCY10 [PMID 7814360, 12834807, 14734786].
- 1-phosphatidyl-1D-myo-inositol 4,5-bisphosphate is consumed under control of PLCB1 [PMID 11672421, 11752597, 15219998, 15343367, 17376402].
- ATP is used to produce 3',5'-cyclic AMP [PMID 6285339, 7814360, 12724328, 12834807, 14734786, 15521361].
- 1-phosphatidyl-1D-myo-inositol 4,5-bisphosphate is used to produce 1D-myo-inositol 1,4,5-trisphosphate [PMID 7486687, 10579907, 11399424, 11672421, 11752597, 13678960 and 5 more]; 1,2-diacyl-sn-glycerol.
- Each of ADCY1, ADCY10 controls production of 3',5'-cyclic AMP [PMID 7814360, 12834807, 14734786].
- PLCB1 controls production of 1D-myo-inositol 1,4,5-trisphosphate [PMID 1319997, 1328213, 1708307, 2558572, 3144974, 7683662 and 35 more]; 1,2-diacyl-sn-glycerol [PMID 1333955, 1374290, 1376928, 1599430, 1644792, 1705565 and 20 more].
- ITPR1 controls transport of the chemical calcium(2+) [PMID 1693919, 11413485, 12471263, 15545263, 16920709, 17429043 and 5 more].
- Found in complexes with one another: GNB1, GNG2, LPAR4 [PMID 7972043, 9238069, 10518015, 15782186, 16099817, 16221676 and 2 more].

Genes (11): ADCY1, ADCY10, GNB1, GNG2, ITPR1, LPAR4, PLCB1, PRKAR1A, PRKAR1B, PRKAR2A, PRKAR2B
Small molecules (7): 1,2-diacyl-sn-glycerol; 1-acyl-sn-glycerol 3-phosphate; 1-phosphatidyl-1D-myo-inositol 4,5-bisphosphate; 1D-myo-inositol 1,4,5-trisphosphate; 3',5'-cyclic AMP; ATP; calcium(2+)